WASHC2A
Organism: Homo sapiens
Identifier: Q641Q2
Protein name: WASH complex subunit 2A

Regulation collected from pathway and interaction resources:
Signalling regulators without a cited paper, each acts on WASHC2A: MTOR [HPRD, PhosphoSite, iPTMnet]
AR (Androgen receptor) regulates transcription of WASHC2A [HTRIdb; PMID 20610535]
STAT6 (Signal transducer and activator of transcription 6) regulates transcription of WASHC2A [PAZAR; PMID 21828071]
Phosphorylation at Ser700 by MTOR [PhosphoSite]
Phosphorylation at Ser704 by MTOR [HPRD, PhosphoSite]
Binding partners, no direction known: CAPZB [ELM, HINT; PMID 20357771, 20498093, 33961781, 35271311]

Intercellular roles and location: intracellular, plasma membrane